BACE1 (Homo sapiens): relations recorded in PhosphoSitePlus

BACE1 has its phosphorylation controlled by CDK5 [PMID 26317805]; CSNK1A1 [PMID 11278841, 11860271, 15615712, 23312004, 24305806, 28946017 and 1 more]; CSNK1D [PMID 11278841, 11860271, 15615712, 23312004, 24305806, 28946017 and 1 more]; MAPK14 [PMID 26663083]; ROCK2 [PMID 11278841, 11860271, 15615712, 23312004, 24305806, 28946017 and 1 more].